C1a-C1b:*-C6a:C2y-C2y; C1y-C1x:C1a-*:C2y+C2y-C2y+C2y; C2y-C2x:C1a-*:C2y+C2y-C2y+C2y
KEGG reaction class RC02052 (atom-type changes at the reaction centre, the different atoms and the matched atoms)

Substrate-product pairs:
Cobalt-dihydro-precorrin 6 / Cobalt-precorrin 8

Reactions:
Cobalt-dihydro-precorrin 6 + 2 S-Adenosyl-L-methionine <=> Cobalt-precorrin 8 + 2 S-Adenosyl-L-homocysteine + CO2 (R05813)

Orthologs:
cobalt-precorrin-6B (C15)-methyltransferase [EC:2.1.1.196] (K02191)
cobalt-precorrin-7 (C5)-methyltransferase [EC:2.1.1.289] (K03399)
